Organism: Homo sapiens
Location: Nucleus (Potential)
General function: Involved in nucleic acid binding
Specific function: May be involved in transcriptional regulation
Domains: KRAB; (PF01352), SCAN; (PF02023), zf-C2H2 (PF00096)

Associated metabolites
Zinc

Gene Ontology
Component: intracellular; nucleus; intracellular membrane-bounded organelle; membrane-bounded organelle; organelle; cell part
Function: sequence-specific dna binding transcription factor activity; cation binding; ion binding; metal ion binding; nucleic acid binding; binding; transition metal ion binding; zinc ion binding
Process: regulation of macromolecule metabolic process; biological regulation; regulation of biological process; regulation of metabolic process; regulation of gene expression; regulation of transcription; regulation of transcription, dna-dependent

References
PMID 14702039, PMID 15489334, PMID 15772651, PMID 17974005, PMID 8288223, PMID 1505955

Protein: Zinc finger protein 75D (gene ZNF75D, UniProt P51815, HMDBP10921); also called Zinc finger protein 75, Zinc finger protein 82